Reaction: CPLX0-7795 (MNXM507168) + KDPD-MONOMER (MNXM527654) = KDPE-MONOMER (MNXM527655) + PHOSPHO-KDPD (MNXM680533)
Not balanced or not checked.
Compounds:
- CPLX0-7795 (MNXM507168; seedM:cpd29159)
- KDPD-MONOMER (MNXM527654; seedM:cpd29312)
- KDPE-MONOMER (MNXM527655; seedM:cpd29313)
- PHOSPHO-KDPD (MNXM680533; seedM:cpd29508)

The same reaction in each source database:
- ModelSEED: KDPE-MONOMER + PHOSPHO-KDPD = CPLX0-7795 + KDPD-MONOMER

Names: RXN0-6501.c

Source identifiers: ModelSEED rxn28762
MetaNetX MNXR178500
